Muscle stem cell adaptations to cellular and environmental stress
Muscle stem cell adaptations to cellular and environmental stress. Maria Vittoria Gugliuzza, et al. Skelet Muscle. 2022;12:5. PMC8840228, F3

The mTORC1 pathway in stress. The presence of growth factors (grey, green, purple circles), abundant amino acids (brown diamonds), and cellular energy (light brown mitochondria) positively regulated mTORC1 to regulate cell growth pathways through the phosphorylation of S6K1 kinase (green arrow), and cell proliferation pathways (red arrow) through the phosphorylation of eIF4E binding protein (4E-BP). Phosphorylated 4E-BP no longer competes for eIF4E binding, permitted eIF4E to initiate cap-dependent translation. eIF4E is the cap binding protein that functions within the eIF4F tertiary complex (purple) along with eIF4G and eIF4A (not shown). Cellular and environmental stress activates the TSC1/TSC2 complex to inhibit mTORC1 signalling, leading to the repression of these pathways, with consequent decrease in cell growth and proliferation

Automatic matches of the figure's words to Homo sapiens gene names (unchecked): EIF4E, TSC1, TSC2
